Caption: Functional contributions of seve ral Mtb-encoded sRNAs including B11/6C (A), MTS1338/DrrS (B), MTS0997/Mcr11 (C), ncRv11846/MrsI (D), sncRNA-1 (E), Ms1 (F), and Mcr7 (G). Indirect interactions are shown with a dashed line. (A) B11/6C is induced by undefined factors and positively regulates the expression genes (panD, dnaB) coupled to growth. (B) DrrS+ is induced by the DosR regulon upon nitric oxide stress. Then, it undergoes post transcriptional processing to yield MTS1338/DrrS. MTS1338/DrrS promotes the expression of three operons (rv0079-rv0081, rv0082-rv0087, and rv1620c-rv1622c), which cause defects in Mtb growth and promote persistence. The mechanism of this MTS1338/DrrS mediated regulation has not been characterized. (C) The expression of MTS0997/Mcr11 is regulated by AbmR, an ATP-bound transcription factor. After transcription, MTS0997/Mcr11 undergoes processing at the 3′ end and then regulates the expression of genes (lipB, fadA3, and accD5) involved in fatty acid production in a site-specific manner. This is negatively regulated by fatty acids. (D) In iron-restricted environments, the iron-responsive transcription factor IdeR induces the expression of ncRv11846/MrsI, which in return hinders the translation of nonessential iron storing proteins (hypF, bfrA, and fprA). This increases the level of free iron that can be used for essential functions. (E) sncRNA-1 is induced in infected macrophages and gets processed to yield 25 nts RNA. The processed sncRNA-1 enhances the expression of rv0242c and rv1094, two genes involved in oleic acid production. This regulatory network then promotes Mtb growth and survival inside macrophages. (F) Ms1 sequesters RNA polymerase (RNAP) at the stationary phase. Upon entrance to the outgrowth phase, Ms1 is degraded by PNPase, and some other RNases not yet identified, which release RNAP to promote global transcription. (G) PhoP induces the expression of Mcr7, which abrogates the translation of tatC. tatC encodes TatC, which is involved in the protein secretion pathway.
Paper: Small RNAs Asserting Big Roles in Mycobacteria. Fatma S. Coskun, et al. Noncoding RNA. 2021 Dec;7(4):69. PMC8628891, F2
Pathway figure: Small RNAs Asserting Big Roles in Mycobacteria
